Pathway figure: Proposed biosynthetic pathway for compounds 5, 6, and 14–17
Paper: Discovery of New Zosteropenillines from the Seagrass-Derived Fungus Penicillium yezoense KMM 4679 by OSMAC Strategy. Elena V. Leshchenko, et al. Mar Drugs. 2026 Jun;24(6). PMC13301470, F7

Caption: (A) Proposed biosynthetic pathway for compounds 5, 6, and 14–17. Blue—previously reported part of the scheme, black—newly proposed intermediates, red—newly proposed transformations. MOG—monooxygenase, Hal—halogenation, DOG—dioxygenase, RED—reductase, MT—methyltransferase. (B) Proposed biosynthetic pathway for compounds 2–4 and 7–13. Blue—previously reported part of the scheme, black—newly proposed intermediates, red—newly proposed transformations. MOG—monooxygenase, Hal—halogenation, DOG—dioxygenase, RED—reductase, MT—methyltransferase
